A compound

Properties:
* Formula: C3H6O2
* Exact mass: 74.0368
* Mol weight: 74.08

Reactions:
* this compound + NAD+ + H2O <=> (S)-Lactate + NADH + H+ (R01446, EC 1.2.1.22)
* Propane-1,2-diol + NAD+ <=> this compound + NADH + H+ (R02257, EC 1.1.1.77)
* (S)-Propane-1,2-diol + NAD+ <=> this compound + NADH + H+ (R02258, EC 1.1.1.77)
* Propane-1,2-diol + NADP+ <=> this compound + NADPH + H+ (R02259, EC 1.1.1.55)
* this compound + NADP+ <=> Methylglyoxal + NADPH + H+ (R02260, EC 1.1.1.283, 1.2.1.49)
* 2-Dehydro-3-deoxy-L-rhamnonate <=> this compound + Pyruvate (R02261, EC 4.1.2.53)
* L-Fuculose 1-phosphate <=> Glycerone phosphate + this compound (R02262, EC 4.1.2.17)
* L-Rhamnulose 1-phosphate <=> Glycerone phosphate + this compound (R02263, EC 4.1.2.19)
* this compound + NAD+ <=> Methylglyoxal + NADH + H+ (R10715, EC 1.1.1.6)
* 2-Dehydro-3-deoxy-L-fuconate <=> Pyruvate + this compound (R13181, EC 4.1.2.64)

Pathways:
* Fructose and mannose metabolism (map00051)
* Pyruvate metabolism (map00620)
* Propanoate metabolism (map00640)
* Metabolic pathways (map01100)
* Microbial metabolism in diverse environments (map01120)

The compound described above: (S)-Lactaldehyde
KEGG compound C00424
Also called: L-Lactaldehyde; L-2-Hydroxypropionaldehyde

Cross-references:
* CAS: 3913-64-2
* PubChem: 3714
* KNApSAcK: C00019649
* NIKKAJI: J2.715D
